Regulon: LiaR regulon
Species: Anoxybacillus flavithermus WK1
Database: RegPrecise 3
Biological process: Cell wall-active antibiotics stress response
Effector: LiaS, sensor histidine kinase (bacitracin, nisin, ramoplanin, vancomycin)
Regulator family: OmpR
Regulator locus tag: Aflv_0172
Regulog: LiaR - Bacillales
Regulator type: Transcription factor
Regulation mode: activator
Size: 5 genes in 1 operons
Method: comparative genomics reconstruction; positions are relative to the first gene's start codon

Regulated operons:
Operon liaI-liaH-liaF-liaS-liaR
  Site: ATACGCCTTGAGTCGTAG at -52 (score 5.5)
  liaI (Aflv_0168): Predicted membrane protein LiaI
  liaH (Aflv_0169): Protein LiaH, similar to phage shock protein A
  liaF (Aflv_0170): Inhibitor of LiaR-dependent gene expression LiaF
  liaS (Aflv_0171): Two-component sensor histidine kinase sensing cell wall stress
  liaR (Aflv_0172): Two component transcriptional regulator, LuxR family
